Pathway figure: Complex deregulation of the Neuregulin/ERBB2 signaling pathway
Paper: An integrative multi-dimensional genetic and epigenetic strategy to identify aberrant genes and pathways in cancer. Raj Chari, et al. BMC Syst Biol. 2010;4:67-67. PMC2880289, F6
Possible Homo sapiens genes, matched automatically to the figure's text: SI, EREG, GRB7, PIK3R1, HSP90AB1, ERRFI1, GRB2, PTEN, SOS2, PDK1, PRKCI, HRAS, RAF1, AKT2, BAD, MAP2K1, MTOR, CDKN1B, RPS6, RPS6KB1, MYC, ELK1, ERBB2, ERBB4

Caption: Complex deregulation of the Neuregulin/ERBB2 signaling pathway. Each gene is color-coded red and green to represent over and underexpression respectively. Genes colored both represent genes which are over and underexpressed in different samples. Beside each gene is the status for gene expression, copy number, LOH/AI and DNA methylation, with the alterations in each dimension colored as per the legend. DNA alterations are only shown when a change in gene expression is observed. It should be noted that LOH can be derived from multiple mechanisms. In this study, we do not distinguish between the which mechanisms. Likewise, methylation changes may affect one or both alleles. In this study, we do not distinguish the status of the alleles individually. Genes denoted with * have one sample exhibiting multiple concerted disruption (MCD). Samples are coded as follows: S1 = HCC38, S2 = HCC1008, S3 = HCC1143, S4 = HCC1395, S5 = HCC1599, S6 = HCC1937, S7 = HCC2218, S8 = BT474, and S9 = MCF7.
